Curated chemical-gene interactions, Comparative Toxicogenomics Database (part 5 of 16)
Organism: Mus musculus

- [NFE2L2 protein affects the susceptibility to the compound] which affects the expression of ETL4 mRNA (PMID 30529165)
- [NFE2L2 protein affects the susceptibility to the compound] which affects the expression of ETV5 mRNA (PMID 30529165)
- [NFE2L2 protein affects the susceptibility to the compound] which affects the expression of ETV6 mRNA (PMID 30529165)
- [NFE2L2 protein affects the susceptibility to the compound] which affects the expression of EVA1B mRNA (PMID 30529165)
- [NFE2L2 protein affects the susceptibility to the compound] which affects the expression of EVL mRNA (PMID 30529165)
- [sulforaphane affects the susceptibility to the compound] which affects the expression of EXOC1 mRNA (PMID 30529165)
- [NFE2L2 protein affects the susceptibility to the compound] which affects the expression of EXOSC1 mRNA (PMID 30529165)
- [NFE2L2 protein affects the susceptibility to the compound] which affects the expression of EXOSC2 mRNA (PMID 30529165)
- [NFE2L2 protein affects the susceptibility to the compound] which affects the expression of EXPH5 mRNA (PMID 30529165)
- [sulforaphane affects the susceptibility to the compound] which affects the expression of EXT2 mRNA (PMID 30529165)
- [sulforaphane affects the susceptibility to the compound] which affects the expression of EYA4 mRNA (PMID 30529165)
- [NFE2L2 protein affects the susceptibility to the compound] which affects the expression of F13A1 mRNA (PMID 30529165)
- [NFE2L2 protein affects the susceptibility to the compound] which affects the expression of F3 mRNA (PMID 30529165)
- sarpogrelate inhibits the reaction [the compound deficiency results in increased expression of FABP1 protein] (PMID 24107419)
- [NFE2L2 protein affects the susceptibility to the compound] which affects the expression of FABP3 mRNA (PMID 30529165)
- [NFE2L2 protein affects the susceptibility to the compound] which affects the expression of FAM110B mRNA (PMID 30529165)
- [NFE2L2 protein affects the susceptibility to the compound] which affects the expression of FAM117A mRNA (PMID 30529165)
- the compound inhibits the reaction [the compound deficiency results in increased expression of FAM117A mRNA] (PMID 22629407)
- [NFE2L2 protein affects the susceptibility to the compound] which affects the expression of FAM13A mRNA (PMID 30529165)
- [NFE2L2 protein affects the susceptibility to the compound] which affects the expression of FAM162B mRNA (PMID 30529165)
- [NFE2L2 protein affects the susceptibility to the compound] which affects the expression of FAM174B mRNA (PMID 30529165)
- [NFE2L2 protein affects the susceptibility to the compound] which affects the expression of FAM193B mRNA (PMID 30529165)
- [NFE2L2 protein affects the susceptibility to the compound] which affects the expression of FAM221A mRNA (PMID 30529165)
- [NFE2L2 protein affects the susceptibility to the compound] which affects the expression of FAM46A mRNA (PMID 30529165)
- [NFE2L2 protein affects the susceptibility to the compound] which affects the expression of FAM46B mRNA (PMID 30529165)
- [NFE2L2 protein affects the susceptibility to the compound] which affects the expression of FAM83H mRNA (PMID 30529165)
- [NFE2L2 protein affects the susceptibility to the compound] which affects the expression of FAS mRNA (PMID 30529165)
- [NFE2L2 protein affects the susceptibility to the compound] which affects the expression of FASN mRNA (PMID 30529165)
- [NFE2L2 protein affects the susceptibility to the compound] which affects the expression of FAT3 mRNA (PMID 30529165)
- [sulforaphane affects the susceptibility to the compound] which affects the expression of FBLN1 mRNA (PMID 30529165)
- [NFE2L2 protein affects the susceptibility to the compound] which affects the expression of FBP2 mRNA (PMID 30529165)
- [NFE2L2 protein affects the susceptibility to the compound] which affects the expression of FBXO15 mRNA (PMID 30529165)
- [NFE2L2 protein affects the susceptibility to the compound] which affects the expression of FBXO17 mRNA (PMID 30529165)
- the compound inhibits the reaction [the compound deficiency results in increased expression of FBXO30 mRNA] (PMID 22629407)
- [NFE2L2 protein affects the susceptibility to the compound] which affects the expression of FBXO32 mRNA (PMID 30529165)
- the compound inhibits the reaction [the compound deficiency results in increased expression of FBXO7 mRNA] (PMID 22629407)
- [NFE2L2 protein affects the susceptibility to the compound] which affects the expression of FBXO9 mRNA (PMID 30529165)
- [NFE2L2 protein affects the susceptibility to the compound] which affects the expression of FCER2A mRNA (PMID 30529165)
- [NFE2L2 protein affects the susceptibility to the compound] which affects the expression of FCGR1 mRNA (PMID 30529165)
- [NFE2L2 protein affects the susceptibility to the compound] which affects the expression of FCGR2B mRNA (PMID 30529165)
- [NFE2L2 protein affects the susceptibility to the compound] which affects the expression of FCGR3 mRNA (PMID 30529165)
- [NFE2L2 protein affects the susceptibility to the compound] which affects the expression of FCMR mRNA (PMID 30529165)
- [NFE2L2 protein affects the susceptibility to the compound] which affects the expression of FCRL1 mRNA (PMID 30529165)
- [NFE2L2 protein affects the susceptibility to the compound] which affects the expression of FCRLA mRNA (PMID 30529165)
- [NFE2L2 protein affects the susceptibility to the compound] which affects the expression of FDFT1 mRNA (PMID 30529165)
- [NFE2L2 protein affects the susceptibility to the compound] which affects the expression of FECH mRNA (PMID 30529165)
- [the compound deficiency co-treated with Blood Glucose deficiency] results in increased abundance of [[FGB protein binds to FGG protein] binds to [FGB protein binds to FGG protein]] (PMID 16153449)
- [NFE2L2 protein affects the susceptibility to the compound] which affects the expression of FGD2 mRNA (PMID 30529165)
- [NFE2L2 protein affects the susceptibility to the compound] which affects the expression of FGF1 mRNA (PMID 30529165)
- [NFE2L2 protein affects the susceptibility to the compound] which affects the expression of FGF2 mRNA (PMID 30529165)
- the compound deficiency promotes the reaction [LIF protein affects the reaction FGF5 mRNA] (PMID 26723917)
- [NFE2L2 protein affects the susceptibility to the compound] which affects the expression of FGFR2 mRNA (PMID 30529165)
- [NFE2L2 protein affects the susceptibility to the compound] which affects the expression of FGFR4 mRNA (PMID 30529165)
- [NFE2L2 protein affects the susceptibility to the compound] which affects the expression of FGL2 mRNA (PMID 30529165)
- [NFE2L2 protein affects the susceptibility to the compound] which affects the expression of FHDC1 mRNA (PMID 30529165)
- [NFE2L2 protein affects the susceptibility to the compound] which affects the expression of FHL2 mRNA (PMID 30529165)
- [NFE2L2 protein affects the susceptibility to the compound] which affects the expression of FHOD1 mRNA (PMID 30529165)
- [NFE2L2 protein affects the susceptibility to the compound] which affects the expression of FIGN mRNA (PMID 30529165)
- [NFE2L2 protein affects the susceptibility to the compound] which affects the expression of FKBP10 mRNA (PMID 30529165)
- [NFE2L2 protein affects the susceptibility to the compound] which affects the expression of FKBP5 mRNA (PMID 30529165)
- [NFE2L2 protein affects the susceptibility to the compound] which affects the expression of FMO1 mRNA (PMID 30529165)
- [NFE2L2 protein affects the susceptibility to the compound] which affects the expression of FMO2 mRNA (PMID 30529165)
- [NFE2L2 protein affects the susceptibility to the compound] which affects the expression of FMO5 mRNA (PMID 30529165)
- [NFE2L2 protein affects the susceptibility to the compound] which affects the expression of FMOD mRNA (PMID 30529165)
- [NFE2L2 protein affects the susceptibility to the compound] which affects the expression of FNDC1 mRNA (PMID 30529165)
- [sulforaphane affects the susceptibility to the compound] which affects the expression of FNDC5 mRNA (PMID 30529165)
- [the compound deficiency co-treated with Blood Glucose deficiency] results in increased expression of FOS mRNA (PMID 19640911)
- [NFE2L2 protein affects the susceptibility to the compound] which affects the expression of FOSL1 mRNA (PMID 30529165)
- [NFE2L2 protein affects the susceptibility to the compound] which affects the expression of FOSL2 mRNA (PMID 30529165)
- [NFE2L2 protein affects the susceptibility to the compound] which affects the expression of FOXA1 mRNA (PMID 30529165)
- [NFE2L2 protein affects the susceptibility to the compound] which affects the expression of FOXF2 mRNA (PMID 30529165)
- the compound inhibits the reaction [the compound deficiency results in increased expression of FOXO3 mRNA] (PMID 22629407)
- the compound inhibits the reaction [the compound deficiency results in increased expression of FOXO4 mRNA] (PMID 22629407)
- [NFE2L2 protein affects the susceptibility to the compound] which affects the expression of FRAT2 mRNA (PMID 30529165)
- [NFE2L2 protein affects the susceptibility to the compound] which affects the expression of FRRS1 mRNA (PMID 30529165)
- [NFE2L2 protein affects the susceptibility to the compound] which affects the expression of FRYL mRNA (PMID 30529165)
- [NFE2L2 protein affects the susceptibility to the compound] which affects the expression of FSCN1 mRNA (PMID 30529165)
- [NFE2L2 protein affects the susceptibility to the compound] which affects the expression of FST mRNA (PMID 30529165)
- [NFE2L2 protein affects the susceptibility to the compound] which affects the expression of FSTL3 mRNA (PMID 30529165)
- 2-(1,3-benzodioxol-5-yl)-N-(5-methyl-4-(1-(2-methylbenzoyl)-2,3-dihydroindol-5-yl)-1,3-thiazol-2-yl)acetamide inhibits the reaction [wedelolactone inhibits the reaction [the compound results in increased expression of FTH1 protein]] (PMID 39110510)
- wedelolactone inhibits the reaction [the compound results in decreased expression of FTH1 protein] (PMID 39110510)
- [NFE2L2 protein affects the susceptibility to the compound] which affects the expression of FTSJ3 mRNA (PMID 30529165)
- [NFE2L2 protein affects the susceptibility to the compound] which affects the expression of FXN mRNA (PMID 30529165)
- [sulforaphane affects the susceptibility to the compound] which affects the expression of FXR2 mRNA (PMID 30529165)
- [NFE2L2 protein affects the susceptibility to the compound] which affects the expression of FXYD1 mRNA (PMID 30529165)
- [NFE2L2 protein affects the susceptibility to the compound] which affects the expression of FYCO1 mRNA (PMID 30529165)
- [NFE2L2 protein affects the susceptibility to the compound] which affects the expression of FZD7 mRNA (PMID 30529165)
- [NFE2L2 protein affects the susceptibility to the compound] which affects the expression of G0S2 mRNA (PMID 30529165)
- [NFE2L2 protein affects the susceptibility to the compound] which affects the expression of GAB1 mRNA (PMID 30529165)
- the compound inhibits the reaction [the compound deficiency results in increased expression of GABARAPL2 mRNA] (PMID 22629407)
- [NFE2L2 protein affects the susceptibility to the compound] which affects the expression of GABRP mRNA (PMID 30529165)
- benzyloxycarbonylleucyl-leucyl-leucine aldehyde inhibits the reaction [the compound deficiency results in decreased expression of GAD1 protein] (PMID 29107683)
- Dizocilpine Maleate inhibits the reaction [the compound deficiency results in decreased expression of GAD1 protein] (PMID 29107683)
- the compound deficiency results in decreased expression of and results in increased degradation of GAD1 protein (PMID 29107683)
- benzyloxycarbonylleucyl-leucyl-leucine aldehyde inhibits the reaction [the compound deficiency results in decreased expression of GAD2 protein] (PMID 29107683)
- the compound deficiency results in decreased expression of and results in increased degradation of GAD2 protein (PMID 29107683)
- [NFE2L2 protein affects the susceptibility to the compound] which affects the expression of GADD45A mRNA (PMID 30529165)
- [NFE2L2 protein affects the susceptibility to the compound] which affects the expression of GADD45B mRNA (PMID 30529165)
- [N-(oxo-5,6-dihydrophenanthridin-2-yl)-N,N-dimethylacetamide hydrochloride co-treated with [the compound deficiency co-treated with Blood Glucose deficiency]] results in increased expression of GADD45B mRNA (PMID 19640911)
- [NFE2L2 protein affects the susceptibility to the compound] which affects the expression of GADD45G mRNA (PMID 30529165)
- [NFE2L2 protein affects the susceptibility to the compound] which affects the expression of GADD45GIP1 mRNA (PMID 30529165)
- the compound inhibits the reaction [the compound deficiency results in increased expression of GALNT1 mRNA] (PMID 22629407)
- HIF1A protein affects the reaction [the compound deficiency results in increased expression of GAPDH mRNA] (PMID 10646848)
- [NFE2L2 protein affects the susceptibility to the compound] which affects the expression of GAR1 mRNA (PMID 30529165)
- [NFE2L2 protein affects the susceptibility to the compound] which affects the expression of GARS1 mRNA (PMID 30529165)
- [NFE2L2 protein affects the susceptibility to the compound] which affects the expression of GAS1 mRNA (PMID 30529165)
- [NFE2L2 protein affects the susceptibility to the compound] which affects the expression of GAS7 mRNA (PMID 30529165)
- [sulforaphane affects the susceptibility to the compound] which affects the expression of GATC mRNA (PMID 30529165)
- [NFE2L2 protein affects the susceptibility to the compound] which affects the expression of GBP2 mRNA (PMID 30529165)
- [NFE2L2 protein affects the susceptibility to the compound] which affects the expression of GBP3 mRNA (PMID 30529165)
- [NFE2L2 protein affects the susceptibility to the compound] which affects the expression of GBP6 mRNA (PMID 30529165)
- [NFE2L2 protein affects the susceptibility to the compound] which affects the expression of GBP7 mRNA (PMID 30529165)
- [NFE2L2 protein affects the susceptibility to the compound] which affects the expression of GCH1 mRNA (PMID 30529165)
- [NFE2L2 protein affects the susceptibility to the compound] which affects the expression of GCHFR mRNA (PMID 30529165)
- [the compound deficiency co-treated with the compound] results in increased expression of GCLC mRNA (PMID 25922074)
- [NFE2L2 protein affects the susceptibility to the compound] which affects the expression of GDF15 mRNA (PMID 30529165)
- GDNF protein results in decreased susceptibility to the compound (PMID 17935603)
- [NFE2L2 protein affects the susceptibility to the compound] which affects the expression of GEM mRNA (PMID 30529165)
- [NFE2L2 protein affects the susceptibility to the compound] which affects the expression of GFER mRNA (PMID 30529165)
- [NFE2L2 protein affects the susceptibility to the compound] which affects the expression of GFPT2 mRNA (PMID 30529165)
- [NFE2L2 protein affects the susceptibility to the compound] which affects the expression of GFRA1 mRNA (PMID 30529165)
- [NFE2L2 protein affects the susceptibility to the compound] which affects the expression of GGCT mRNA (PMID 30529165)
- the compound inhibits the reaction [the compound deficiency results in increased expression of GGPS1 mRNA] (PMID 22629407)
- the compound inhibits the reaction [the compound deficiency results in increased expression of GHITM mRNA] (PMID 22629407)
- [NFE2L2 protein affects the susceptibility to the compound] which affects the expression of GIMAP4 mRNA (PMID 30529165)
- [NFE2L2 protein affects the susceptibility to the compound] which affects the expression of GIMAP8 mRNA (PMID 30529165)
- [NFE2L2 protein affects the susceptibility to the compound] which affects the expression of GINS1 mRNA (PMID 30529165)
- [NFE2L2 protein affects the susceptibility to the compound] which affects the expression of GJA1 mRNA (PMID 30529165)
- [NFE2L2 protein affects the susceptibility to the compound] which affects the expression of GJB3 mRNA (PMID 30529165)
- [NFE2L2 protein affects the susceptibility to the compound] which affects the expression of GLA mRNA (PMID 30529165)
- [NFE2L2 protein affects the susceptibility to the compound] which affects the expression of GLB1L2 mRNA (PMID 30529165)
- [NFE2L2 protein affects the susceptibility to the compound] which affects the expression of GLB1L3 mRNA (PMID 30529165)
- [NFE2L2 protein affects the susceptibility to the compound] which affects the expression of GLCCI1 mRNA (PMID 30529165)
- cyclopamine inhibits the reaction [[the compound deficiency co-treated with Glucose deficiency] results in increased expression of GLI1 mRNA] (PMID 27481074)
- cyclopamine inhibits the reaction [[the compound deficiency co-treated with Glucose deficiency] results in increased localization of GLI1 protein] (PMID 27481074)
- cyclopamine inhibits the reaction [polydatin promotes the reaction [[the compound deficiency co-treated with Glucose deficiency] results in increased expression of GLI1 mRNA]] (PMID 27481074)
- cyclopamine inhibits the reaction [polydatin promotes the reaction [[the compound deficiency co-treated with Glucose deficiency] results in increased localization of GLI1 protein]] (PMID 27481074)
- [the compound deficiency co-treated with Glucose deficiency] results in increased expression of GLI1 mRNA (PMID 27481074)
- [the compound deficiency co-treated with Glucose deficiency] results in increased localization of GLI1 protein (PMID 27481074)
- polydatin promotes the reaction [[the compound deficiency co-treated with Glucose deficiency] results in increased expression of GLI1 mRNA] (PMID 27481074)
- polydatin promotes the reaction [[the compound deficiency co-treated with Glucose deficiency] results in increased localization of GLI1 protein] (PMID 27481074)
- [NFE2L2 protein affects the susceptibility to the compound] which affects the expression of GLIPR2 mRNA (PMID 30529165)
- [NFE2L2 protein affects the susceptibility to the compound] which affects the expression of GLRX mRNA (PMID 30529165)
- [NFE2L2 protein affects the susceptibility to the compound] which affects the expression of GMDS mRNA (PMID 30529165)
- [NFE2L2 protein affects the susceptibility to the compound] which affects the expression of GMNN mRNA (PMID 30529165)
- [sulforaphane affects the susceptibility to the compound] which affects the expression of GMPR2 mRNA (PMID 30529165)
- [NFE2L2 protein affects the susceptibility to the compound] which affects the expression of GNB1L mRNA (PMID 30529165)
- [NFE2L2 protein affects the susceptibility to the compound] which affects the expression of GNG11 mRNA (PMID 30529165)
- [NFE2L2 protein affects the susceptibility to the compound] which affects the expression of GNL3 mRNA (PMID 30529165)
- [NFE2L2 protein affects the susceptibility to the compound] which affects the expression of GNPNAT1 mRNA (PMID 30529165)
- [NFE2L2 protein affects the susceptibility to the compound] which affects the expression of GOT1 mRNA (PMID 30529165)
- [NFE2L2 protein affects the susceptibility to the compound] which affects the expression of GPAM mRNA (PMID 30529165)
- [NFE2L2 protein affects the susceptibility to the compound] which affects the expression of GPATCH4 mRNA (PMID 30529165)
- the compound inhibits the reaction [the compound deficiency results in increased expression of GPBP1 mRNA] (PMID 22629407)
- the compound inhibits the reaction [the compound deficiency results in increased expression of GPCPD1 mRNA] (PMID 22629407)
- Raloxifene Hydrochloride inhibits the reaction [the compound deficiency results in increased expression of GPER1 mRNA] (PMID 24846829)
- the compound deficiency results in decreased expression of and affects the localization of GPHN protein (PMID 29107683)
- [NFE2L2 protein affects the susceptibility to the compound] which affects the expression of GPNMB mRNA (PMID 30529165)
- [NFE2L2 protein affects the susceptibility to the compound] which affects the expression of GPR155 mRNA (PMID 30529165)
- [NFE2L2 protein affects the susceptibility to the compound] which affects the expression of GPR160 mRNA (PMID 30529165)
- [NFE2L2 protein affects the susceptibility to the compound] which affects the expression of GPR174 mRNA (PMID 30529165)
- [NFE2L2 protein affects the susceptibility to the compound] which affects the expression of GPR176 mRNA (PMID 30529165)
- [NFE2L2 protein affects the susceptibility to the compound] which affects the expression of GPR35 mRNA (PMID 30529165)
- [NFE2L2 protein affects the susceptibility to the compound] which affects the expression of GPR65 mRNA (PMID 30529165)
- GPR68 protein affects the reaction [the compound deficiency results in increased expression of SPARC mRNA] (PMID 28174749)
- GPR68 protein affects the reaction [the compound deficiency results in increased expression of TNF mRNA] (PMID 28174749)
- [NFE2L2 protein affects the susceptibility to the compound] which affects the expression of GPR84 mRNA (PMID 30529165)
- [NFE2L2 protein affects the susceptibility to the compound] which affects the expression of GPRASP1 mRNA (PMID 30529165)
- [NFE2L2 protein affects the susceptibility to the compound] which affects the expression of GPRIN3 mRNA (PMID 30529165)
- [NFE2L2 protein affects the susceptibility to the compound] which affects the expression of GPSM2 mRNA (PMID 30529165)
- [NFE2L2 protein affects the susceptibility to the compound] which affects the expression of GPT mRNA (PMID 30529165)
- GPX1 protein inhibits the reaction [the compound deficiency results in increased activity of PRKCE protein] (PMID 17087917)
- GPX1 protein results in decreased susceptibility to the compound (PMID 18638544)
- MIR34C promotes the reaction [the compound results in decreased expression of GPX1 protein] (PMID 35848756)
- SRT1720 inhibits the reaction [the compound results in decreased expression of GPX1 protein] (PMID 35848756)
- the compound results in increased expression of and results in increased activity of GPX3 protein (PMID 10590029)
- 2-(1,3-benzodioxol-5-yl)-N-(5-methyl-4-(1-(2-methylbenzoyl)-2,3-dihydroindol-5-yl)-1,3-thiazol-2-yl)acetamide inhibits the reaction [wedelolactone inhibits the reaction [the compound results in increased expression of GPX4 protein]] (PMID 39110510)
- wedelolactone inhibits the reaction [the compound results in decreased expression of GPX4 protein] (PMID 39110510)
- [NFE2L2 protein affects the susceptibility to the compound] which affects the expression of GREM2 mRNA (PMID 30529165)
- [NFE2L2 protein affects the susceptibility to the compound] which affects the expression of GRWD1 mRNA (PMID 30529165)
- [NFE2L2 protein affects the susceptibility to the compound] which affects the expression of GSAP mRNA (PMID 30529165)
- PHLPP2 protein inhibits the reaction [the compound deficiency results in decreased phosphorylation of GSK3B protein] (PMID 31610156)
- SGMS2 protein promotes the reaction [the compound deficiency results in decreased phosphorylation of GSK3B protein] (PMID 33111559)
- [NFE2L2 protein affects the susceptibility to the compound] which affects the expression of GSTK1 mRNA (PMID 30529165)
- [NFE2L2 protein affects the susceptibility to the compound] which affects the expression of GSTM1 mRNA (PMID 30529165)
- [NFE2L2 protein affects the susceptibility to the compound] which affects the expression of GSTT3 mRNA (PMID 30529165)
- [NFE2L2 protein affects the susceptibility to the compound] which affects the expression of GSTZ1 mRNA (PMID 30529165)
- the compound inhibits the reaction [the compound deficiency results in increased expression of GTDC1 mRNA] (PMID 22629407)
- [NFE2L2 protein affects the susceptibility to the compound] which affects the expression of GTF2F2 mRNA (PMID 30529165)
- [NFE2L2 protein affects the susceptibility to the compound] which affects the expression of GTF2H1 mRNA (PMID 30529165)
- [NFE2L2 protein affects the susceptibility to the compound] which affects the expression of GTF3C3 mRNA (PMID 30529165)
- [NFE2L2 protein affects the susceptibility to the compound] which affects the expression of GTPBP4 mRNA (PMID 30529165)
- [sulforaphane affects the susceptibility to the compound] which affects the expression of GTPBP4 mRNA (PMID 30529165)
- [NFE2L2 protein affects the susceptibility to the compound] which affects the expression of GUCY1A1 mRNA (PMID 30529165)
- [NFE2L2 protein affects the susceptibility to the compound] which affects the expression of GUCY1A2 mRNA (PMID 30529165)
- [NFE2L2 protein affects the susceptibility to the compound] which affects the expression of GULP1 mRNA (PMID 30529165)
- [NFE2L2 protein affects the susceptibility to the compound] which affects the expression of GZMA mRNA (PMID 30529165)
- [NFE2L2 protein affects the susceptibility to the compound] which affects the expression of H2-AA mRNA (PMID 30529165)
- [NFE2L2 protein affects the susceptibility to the compound] which affects the expression of H2AZ2 mRNA (PMID 30529165)
- [NFE2L2 protein affects the susceptibility to the compound] which affects the expression of H2BC21 mRNA (PMID 30529165)
- [NFE2L2 protein affects the susceptibility to the compound] which affects the expression of H2-OA mRNA (PMID 30529165)
- [NFE2L2 protein affects the susceptibility to the compound] which affects the expression of H2-OB mRNA (PMID 30529165)
- [NFE2L2 protein affects the susceptibility to the compound] which affects the expression of H2-T24 mRNA (PMID 30529165)
- [NFE2L2 protein affects the susceptibility to the compound] which affects the expression of HACD1 mRNA (PMID 30529165)
- [NFE2L2 protein affects the susceptibility to the compound] which affects the expression of HACD3 mRNA (PMID 30529165)
- [NFE2L2 protein affects the susceptibility to the compound] which affects the expression of HACD4 mRNA (PMID 30529165)
- [NFE2L2 protein affects the susceptibility to the compound] which affects the expression of HACL1 mRNA (PMID 30529165)
- [NFE2L2 protein affects the susceptibility to the compound] which affects the expression of HADH mRNA (PMID 30529165)
- [NFE2L2 protein affects the susceptibility to the compound] which affects the expression of HAL mRNA (PMID 30529165)
- [NFE2L2 protein affects the susceptibility to the compound] which affects the expression of HAMP mRNA (PMID 30529165)
- [NFE2L2 protein affects the susceptibility to the compound] which affects the expression of HAUS2 mRNA (PMID 30529165)
- [NFE2L2 protein affects the susceptibility to the compound] which affects the expression of HAUS6 mRNA (PMID 30529165)
- [NFE2L2 protein affects the susceptibility to the compound] which affects the expression of HBEGF mRNA (PMID 30529165)
- [NFE2L2 protein affects the susceptibility to the compound] which affects the expression of HC mRNA (PMID 30529165)
- [NFE2L2 protein affects the susceptibility to the compound] which affects the expression of HCAR2 mRNA (PMID 30529165)
- SCGB1A1 protein affects the reaction [the compound results in increased expression of HCAR2 mRNA] (PMID 10027076)
- [NFE2L2 protein affects the susceptibility to the compound] which affects the expression of HDAC5 mRNA (PMID 30529165)
- [NFE2L2 protein affects the susceptibility to the compound] which affects the expression of HEATR1 mRNA (PMID 30529165)
- the compound inhibits the reaction [the compound deficiency results in increased expression of HECTD1 mRNA] (PMID 22629407)
- [NFE2L2 protein affects the susceptibility to the compound] which affects the expression of HEPACAM2 mRNA (PMID 30529165)
- [sulforaphane affects the susceptibility to the compound] which affects the expression of HERPUD1 mRNA (PMID 30529165)
- N-(N-(3,5-difluorophenacetyl)alanyl)phenylglycine tert-butyl ester inhibits the reaction [the compound deficiency results in increased expression of HES1 protein] (PMID 24223152)
- [NFE2L2 protein affects the susceptibility to the compound] which affects the expression of HHIP mRNA (PMID 30529165)
- 1-Methyl-4-phenyl-1,2,3,6-tetrahydropyridine inhibits the reaction [the compound deficiency results in increased expression of HIF1A protein] (PMID 10961998)
- 1-Methyl-4-phenylpyridinium inhibits the reaction [the compound deficiency results in increased expression of and results in increased activity of HIF1A protein] (PMID 10961998)
- [3-(5'-hydroxymethyl-2'-furyl)-1-benzylindazole results in decreased activity of HIF1A protein] results in decreased susceptibility to [the compound deficiency co-treated with Glucose deficiency] (PMID 23108914)
- [baysilon results in increased abundance of the compound] which results in decreased expression of HIF1A mRNA (PMID 29156398)
- [baysilon results in increased abundance of the compound] which results in decreased expression of HIF1A protein (PMID 29156398)
- Emodin inhibits the reaction [the compound deficiency results in decreased expression of HIF1A mRNA] (PMID 21382473)
- fasudil inhibits the reaction [the compound deficiency results in increased expression of HIF1A protein] (PMID 30831131)
- gingerol inhibits the reaction [the compound deficiency results in decreased expression of HIF1A mRNA] (PMID 21382473)
- [Glucose co-treated with the compound deficiency] promotes the reaction [Pyruvaldehyde binds to and results in decreased activity of HIF1A protein] (PMID 18227068)
- [Glucose deficiency co-treated with the compound deficiency] results in increased expression of HIF1A protein (PMID 33759271)
- HIF1A affects the susceptibility to the compound deficiency (PMID 20881000)
- HIF1A protein affects the reaction [the compound deficiency results in increased expression of NDRG1 mRNA] (PMID 10646848)
- HIF1A protein affects the reaction [the compound deficiency results in increased expression of SLC2A1 mRNA] (PMID 24639359)
- HIF1A protein affects the reaction [the compound deficiency results in increased expression of VEGFA mRNA] (PMID 24639359)

Compound: Oxygen (MeSH D010100)
